Type: protein
Organism: Homo sapiens

Targets:
[this protein] up-regulates GABARAPL2 by binding. PMID 19056683
[this protein] up-regulates MAP1LC3A by binding. PMID 19056683

Regulator: TP53INP2
Identifier: Q8IXH6
Protein name: Tumor protein p53-inducible nuclear protein 2